pratensein,[reduced NADPH---hemoprotein reductase]:oxygen oxidoreductase (methylenedioxy-bridge-forming)
KEGG reaction R09602

Equation:
Pratensein + [Reduced NADPH---hemoprotein reductase] + Oxygen <=> 5-Hydroxypseudobaptigenin + [Oxidized NADPH---hemoprotein reductase] + 2 H2O

Compounds:
  H2O (C00001, H2O)
  Oxygen (C00007, O2)
  [Reduced NADPH---hemoprotein reductase] (C03024)
  [Oxidized NADPH---hemoprotein reductase] (C03161)
  Pratensein (C10520, C16H12O6)
  5-Hydroxypseudobaptigenin (C19727, C16H10O6)

Substrate-product pairs:
  Pratensein / 5-Hydroxypseudobaptigenin (RC00925)

Pathways:
  Isoflavonoid biosynthesis (map00943)

Enzymes:
  1.14.21.9 Transferred to (EC 1.14.19.63)
  Transferred to 1.14.19.63 (EC 1.14.21.8)

Cross-references:
  RHEA: 28245
